nlgn1 (ZFIN:ZDB-GENE-090918-1)
Organism: Danio rerio
Type: Gene Ontology causal activity model

Annotated activities:
- nlgn1 acts causally upstream of or within sprouting angiogenesis [PMID 22516065]